PCDHGC3
Organism: Homo sapiens
Protein name: Protocadherin gamma-C3

Receptors in cell-cell communication lists:
- PCDHGC3 (Protocadherin gamma-C3): listed by CellChatDB v2, ConnectomeDB2025; PCDH signalling; cell-cell contact; inferred from the human pair; PMID 35253643, 32694982, 20679223, 25171406
- NTRK1 (High affinity nerve growth factor receptor): listed by NicheNet v1; predicted